MNXR172243: kynurenine 3-monooxygenase

Reaction: NADH (MNXM10) + H(+) (MNXM1) + L-kynurenine (MNXM733142) + O2 (MNXM735438) = 3-hydroxy-L-kynurenine (MNXM728564) + NAD(+) (MNXM8) + H2O (WATER)
Mass and charge balanced.
Compounds:
- NADH (MNXM10; chebi:57945), C21H27N7O14P2, charge -2, SMILES NC(=O)C1=CN([C@@H]2O[C@H](COP(=O)([O-])OP(=O)([O-])OC[C@H]3O[C@@H](N4C=NC5=C4N=CN=C5N)[C@H](O)[C@@H]3O)[C@@H](O)[C@H]2O)C=CC1
- H(+) (MNXM1; mnx:PROTON), H, charge 1, SMILES [H+]
- L-kynurenine (MNXM733142; chebi:57959), C10H12N2O3, charge 0, SMILES NC1=CC=CC=C1C(=O)C[C@H]([NH3+])C(=O)[O-]
- O2 (MNXM735438; chebi:15379), O2, charge 0, SMILES O=O
- 3-hydroxy-L-kynurenine (MNXM728564; chebi:58125), C10H12N2O4, charge 0, SMILES NC1=C(O)C=CC=C1C(=O)C[C@H]([NH3+])C(=O)[O-]
- NAD(+) (MNXM8; chebi:57540), C21H26N7O14P2, charge -1, SMILES NC(=O)C1=CC=C[N+]([C@@H]2O[C@H](COP(=O)([O-])OP(=O)([O-])OC[C@H]3O[C@@H](N4C=NC5=C4N=CN=C5N)[C@H](O)[C@@H]3O)[C@@H](O)[C@H]2O)=C1
- H2O (WATER; mnx:WATER), H2O, charge 0, SMILES [H]O[H]
EC numbers: 1.14.13.9 (kynurenine 3-monooxygenase)

The same reaction in each source database:
- SABIO-RK 14357: NADH + H+ + O2 + L-Kynurenine = NAD+ + H2O + 3-Hydroxy-L-kynurenine
